A KEGG ortholog group

## Functional classification
- KEGG Orthology (KO) > Not Included in Pathway or Brite > Unclassified: signaling and cellular processes > Cell growth

Name of this ortholog: stage III sporulation protein AD
KEGG ortholog K06393
Symbol: spoIIIAD

## Genes in model organisms
- Bacillus subtilis subsp. subtilis 168: spoIIIAD
